hypothetical protein (PA5422)

Organism: Pseudomonas aeruginosa PAO1
Location: Cytoplasmic
General function: polyphosphate catabolic process, carbohydrate metabolic process
Specific function: polyphosphate kinase activity, catalytic activity, carbohydrate binding, isomerase activity

Gene Ontology:
Function: polyphosphate kinase activity; catalytic activity; carbohydrate binding; isomerase activity
Process: polyphosphate catabolic process; carbohydrate metabolic process